Pathway: 3-deoxy-D-manno-octulosonate biosynthesis
Organism: Enterobacter sp. (strain 638)

Class: Carbohydrate biosynthesis

Sub-pathway: 3-deoxy-D-manno-octulosonate from D-ribulose 5-phosphate
Step 2 of 3: 2-dehydro-3-deoxyphosphooctonate aldolase, gene kdsA (Ent638_2333), UniProt A4WBC2, EC 2.5.1.55
  D-arabinose 5-phosphate + phosphoenolpyruvate + H2O = 3-deoxy-alpha-D-manno-2-octulosonate-8-phosphate + phosphate [RHEA:14053]
  Location: Cytoplasm
  Evidence for the pathway: by sequence model
